Type: stimulus
Organism: Homo sapiens

Targets:
- [this stimulus] up-regulates CDKN2A (indirect). PMID 11830546
- [this stimulus] up-regulates KRT14 (indirect). PMID 11875647
- [this stimulus] up-regulates MAP3K4 (indirect). PMID 9305639
- [this stimulus] up-regulates RRM2B (indirect). PMID 14583450

Regulator: UV stress
Identifier: SIGNOR-ST7